norfluoxetine
Type: synthetic organic

Targets:
1. 5-HT2A receptor [Htr2a] (antagonist; pKi 6.2; rat; PMID 11104741)
2. 5-HT2B receptor [HTR2B] (antagonist; pKi 5.3; human; PMID 11104741)
3. 5-HT2C receptor [Htr2c] (antagonist; pKi 6.5; rat; PMID 11104741)
4. K2P2.1 [KCNK2] (inhibitor; pIC50 5.1; human; PMID 15685212)
5. Kv3.1 [Kcnc1] (gating inhibitor; pIC50 4.9; rat; PMID 11543764)